# LIM kinase-slingshot phosphatase complex

Organism: Homo sapiens
Source: CORUM
Cell line: HEK293 cells
Purification: anti tag coimmunoprecipitation; pull down
Reference: PMID 15660133

Subunits (3):
- LIMK1 (LIM domain kinase 1): LIM domain kinase 1
- SSH1 (slingshot protein phosphatase 1): Protein phosphatase Slingshot homolog 1
- YWHAZ (tyrosine 3-monooxygenase/tryptophan 5-monooxygenase activation protein zeta): 14-3-3 protein zeta/delta

Synonyms: SSH1-14-3-3zeta-LIMK1 complex; SSH1-YWHAZ-LIMK1 complex;
Functions: actin cytoskeleton organization
